Reaction: Riboflavin-5-phosphate + (S)-4-Hydroxymandelate <-> Reduced FMN + 4-Hydroxyphenylglyoxylate (SABIO-RK)